# ZBTB1 (zinc finger and BTB domain containing 1)

Organism: Homo sapiens
Source: CollecTRI2
Regulator class: DNA-binding transcription factor
Content: signed links from curated resources and from text mining of abstracts (ExTRI2); counts in brackets are statements of an increase or a decrease

Activated targets (3):
- TCF7 (transcription factor 7): ExTRI2; PMID 36126774
- ASNS (asparagine synthetase (glutamine-hydrolyzing)): ExTRI2 (2 up, 0 down); PMID 32268116
- TBX21 (T-box transcription factor 21): ExTRI2; PMID 28915559

Repressed targets (1):
- ERBB2 (erb-b2 receptor tyrosine kinase 2): ExTRI2 (0 up, 2 down); PMID 32690611
